Ru(II)-Catalyzed Oxidative Functionalization of Arylhydrazine-1,2-dicarboxylates with Internal Alkynes for the Synthesis of Enecarbamates
Ru(II)-Catalyzed Oxidative Functionalization of Arylhydrazine-1,2-dicarboxylates with Internal Alkynes for the Synthesis of Enecarbamates. Chatrala Ravikumar Reddy, et al. ACS Omega. 2018 Aug 31;3(8):9746-9753. PMC6644781, Scheme 1

. Plausible Reaction Pathway.
